Category: BAR and Dbl domain containing
Organism: Homo sapiens
Source: HGNC, mainclass

Members (3):
1. ARHGEF37, ARHGEF38, DNMBP